Pathway: glycolysis
Organism: Physcomitrium patens (Spreading-leaved earth moss) (Physcomitrella patens)

Class: Carbohydrate degradation

Sub-pathway: pyruvate from D-glyceraldehyde 3-phosphate
Step 1 of 5: Glyceraldehyde-3-phosphate dehydrogenase, cytosolic, gene GAPC, UniProt P34923, EC 1.2.1.12
  D-glyceraldehyde 3-phosphate + phosphate + NAD(+) = (2R)-3-phospho-glyceroyl phosphate + NADH + H(+) [RHEA:10300]
  Location: Cytoplasm
